Text mining of the figure suggests these Homo sapiens genes: SDC1, HBEGF, EGFR, INSR, AXL, PDK1, APC, DEPTOR, CTNNB1, EIF4E, REL, CCND1

Caption: Overview of signaling pathways affected by hSDC1 overexpression in DEN-induced hepatocarcinogenesis. EGF interacts with shed SDC1 through binding to HS to create a ternary complex with EGFR that triggers its activation. Decreased activity of receptor tyrosine kinases such as MET, PDGFR, insulin receptor, and AXL, and most likely of Wnt, may result from increased SDC1 shedding, as growth factors bound to the HS chains of SDC1 are removed from the vicinity of their receptors. Consequently, the activities of PIKC3, PDK1, and Akt are downregulated. Although the mechanism of Akt pSer473 downregulation by mTORC2 requires further investigation, downregulation of insulin receptors or PDGFR are likely candidates. Impaired activity of Akt is indicated by decreased inactivating phosphorylation of GSK3, Foxo1 and IkB. The mTOR pathway is further inhibited via feedback phosphorylation of mTOR by pS6K. Upregulation of CaMKII and decrease in Rac interferes with the noncanonical pathway of β-catenin. Besides their implication in cell metabolism, both Foxo1 and p53 upregulate the CDK inhibitors p21 and p27. Together with the downregulation of c-myc and cyclinD1, the overall outcome of these events is the inhibition of cell proliferation.
Paper: Overexpression of Human Syndecan-1 Protects against the Diethylnitrosamine-Induced Hepatocarcinogenesis in Mice. Andrea Reszegi, et al. Cancers (Basel). 2021 Apr;13(7):1548. PMC8037268, F17
Pathway figure: Signaling pathways affected by hSDC1 overexpression in DEN-induced hepatocarcinogenesis
